notch receptor 3
Class: protein
Family: Notch receptors
Genes: human NOTCH3; mouse Notch3; rat Notch3

Ligands:
tarextumab (antibody, binding, selective; pKd 9.9; human)